MNXR168049: reaction in the MetaNetX namespace

Reaction: adenosine 3',5'-bisphosphate + 1,2-diacyl-3-(3-O-sulfo-beta-D-galactosyl)-sn-glycerol + H(+) = 3'-phosphoadenylyl sulfate + a 1,2-diacyl-3-O-(beta-D-galactosyl)-sn-glycerol
Mass and charge balanced.
Compounds:
- adenosine 3',5'-bisphosphate (MNXM1103458; chebi:58343), C10H11N5O10P2, charge -4, SMILES NC1=NC=NC2=C1N=CN2[C@@H]1O[C@H](COP(=O)([O-])[O-])[C@@H](OP(=O)([O-])[O-])[C@H]1O
- 1,2-diacyl-3-(3-O-sulfo-beta-D-galactosyl)-sn-glycerol (MNXM1133370; chebi:157618), C11H15O13S*2, charge -1, SMILES [*]C(=O)OC[C@H](CO[C@@H]1O[C@H](CO)[C@H](O)[C@H](OS(=O)(=O)[O-])[C@H]1O)OC([*])=O
- H(+) (MNXM1; mnx:PROTON), H, charge 1, SMILES [H+]
- 3'-phosphoadenylyl sulfate (MNXM1104555; chebi:58339), C10H11N5O13P2S, charge -4, SMILES NC1=NC=NC2=C1N=CN2[C@@H]1O[C@H](COP(=O)([O-])OS(=O)(=O)[O-])[C@@H](OP(=O)([O-])[O-])[C@H]1O
- a 1,2-diacyl-3-O-(beta-D-galactosyl)-sn-glycerol (MNXM741362; chebi:17615), C11H16O10*2, charge 0, SMILES [*]C(=O)OC[C@H](CO[C@@H]1O[C@H](CO)[C@H](O)[C@H](O)[C@H]1O)OC([*])=O

The same reaction in each source database:
- Rhea 41748: a 1,2-diacyl-3-O-(beta-D-galactosyl)-sn-glycerol + 3'-phosphoadenylyl sulfate = 1,2-diacyl-3-(3-O-sulfo-beta-D-galactosyl)-sn-glycerol + adenosine 3',5'-bisphosphate + H(+)
